Biosynthesis of HC-toxin in Alternaria jesenskae

Organism: Alternaria jesenskae (NCBI taxon 378183)
Biosynthetic class: NRPS, Type I (release by macrolactamization)
Locus: KC862269.1
Annotation: completeness partial, quality questionable.

Compounds
- HC-toxin: C21H32N4O6, 436.2322 Da; SMILES C[C@@H]1C(=O)N[C@H](C(=O)N2CCC[C@@H]2C(=O)N[C@H](C(=O)N1)C)CCCCCC(=O)C3CO3; bioactivity: inhibitor; database ids pubchem:107864

Assembly line
Module 1 on HTS1 (NRPS type1): condensation - adenylation selecting proline [Sequence-based prediction] - epimerase
Module 2 on HTS1 (NRPS type1): condensation - adenylation selecting alanine [Sequence-based prediction]
Module 3 on HTS1 (NRPS type1): condensation - adenylation selecting D-alanine [Sequence-based prediction]
Module 4 on HTS1 (NRPS type1): condensation - adenylation selecting 2S-amino-9,10-epoxy-8-oxodecanoic acid [Sequence-based prediction]

Genes, in cluster order
- HTS1 (AGQ43600.1): HC-toxin synthetase. role: scaffold biosynthesis; domain order AMP-binding - PP-binding - Epimerization - Condensation_DCL - AMP-binding - PCP - Condensation_DCL - AMP-binding - PCP - Condensation_DCL - AMP-binding - PCP - Condensation_DCL

References: PMID 23865912